Curated chemical-gene interactions, Comparative Toxicogenomics Database
Organism: Homo sapiens

The compound results in increased expression of mRNA:
- TNF, TNFRSF11A, TNFRSF11B (PMID 18449944)
- CCL2, CXCL8 (PMID 16392133)
- MMP9 (PMID 14661256)

The compound results in increased secretion of protein:
- CCL2, CXCL8 (PMID 16392133)
- IL6 (PMID 11518271)
- TIMP1 (PMID 14661256)

The compound results in increased expression of protein:
- IFNG, IL1B, IL6, TNF (PMID 21173747)

The compound results in decreased expression of mRNA:
- COL1A1 (PMID 11216681)
- MMP2 (PMID 14661256)

The compound results in decreased secretion of protein:
- IL6 (PMID 10619928)

The compound binds to protein:
- TF (PMID 18225897)

Interactions in context:
- benzyloxycarbonylleucyl-leucyl-leucine aldehyde inhibits the reaction [the compound results in increased secretion of CXCL8 protein] (PMID 16392133)
- Cytochalasin D inhibits the reaction [the compound results in increased secretion of CXCL8 protein] (PMID 16392133)
- the compound promotes the reaction [Lipopolysaccharides results in increased secretion of IL1B protein] (PMID 8968517)
- the compound promotes the reaction [Lipopolysaccharides results in increased secretion of IL6 protein] (PMID 8968517)
- [the compound co-treated with Vanadium co-treated with Aluminum] results in increased expression of LITAF mRNA (PMID 17408380)
- TF protein affects the transport of the compound (PMID 18225897)
- the compound inhibits the reaction [Lipopolysaccharides results in increased secretion of TGFB1 protein] (PMID 8968517)
- [the compound co-treated with Vanadium co-treated with Aluminum] results in increased expression of TNF mRNA (PMID 17408380)
- the compound promotes the reaction [Lipopolysaccharides results in increased secretion of TNF protein] (PMID 8968517)

Effects on cell and tissue processes:
- the compound affects glucose metabolic process, in Urine (PMID 25874871)

Compound: Titanium (MeSH D014025)
